MNXR152936: 2-oxoglutarate:[dihydrolipoyllysine-residue succinyltransferase]-lipoyllysine 2-oxidoreductase (decarboxylating, acceptor-succinylating)

Reaction: (R)-lipoamide (MNXM1024) + 2-oxoglutarate (MNXM1368744) + 2 H(+) (MNXM1) = CO2 (MNXM13) + S(8)-succinyldihydrolipoamide (MNXM735015)
Mass and charge balanced.
Compounds:
- (R)-lipoamide (MNXM1024; chebi:83094), C8H15NOS2, charge 0, SMILES NC(=O)CCCC[C@@H]1CCSS1
- 2-oxoglutarate (MNXM1368744; chebi:16810), C5H4O5, charge -2, SMILES O=C([O-])CCC(=O)C(=O)[O-]
- H(+) (MNXM1; mnx:PROTON), H, charge 1, SMILES [H+]
- CO2 (MNXM13; chebi:16526), CO2, charge 0, SMILES O=C=O
- S(8)-succinyldihydrolipoamide (MNXM735015; chebi:17432), C12H21NO4S2, charge 0, SMILES NC(=O)CCCCC(S)CCSC(=O)CCC(=O)O
EC numbers: 1.2.4.2 (oxoglutarate dehydrogenase (succinyl-transferring))

The same reaction in each source database:
- BiGG r0384 (2-oxoglutarate:[dihydrolipoyllysine-residue succinyltransferase]-lipoyllysine 2-oxidoreductase (decarboxylating, acceptor-succinylating)): CO2 CO2 + S-Succinyldihydrolipoamide = 2-Oxoglutarate + H+ + Lipoamide C8H15NOS2
- VMH AKGDa: h + 2-Oxoglutarate + lipoamide => Carbon dioxide + S-Succinyldihydrolipoamide
- VMH r0384: h + 2-Oxoglutarate + lipoamide => Carbon dioxide + S-Succinyldihydrolipoamide
